Ortholog: 20-oxo-5-O-mycaminosyltylactone 23-monooxygenase
KEGG ortholog K15991
Symbol: tylHI, CYP105L1
EC: 1.14.15.34

Reactions catalysed:
* 20-Oxo-5-O-beta-mycaminosyltylactone + 2 Reduced ferredoxin + 2 H+ + Oxygen <=> 5-O-beta-D-Mycaminosyltylonolide + 2 Oxidized ferredoxin + H2O (R10656)

Pathways:
* Biosynthesis of 12-, 14- and 16-membered macrolides (map00522)
* Type I polyketide structures (map01052)
* Metabolic pathways (map01100)
* Biosynthesis of secondary metabolites (map01110)

Modules:
* Tylosin biosynthesis, methylmalonyl-CoA + malonyl-CoA => tylactone => tylosin (M00773)

Functional classification:
* KEGG Orthology (KO) > Brite Hierarchies > Protein families: metabolism > Polyketide biosynthesis proteins
* KEGG Orthology (KO) > Brite Hierarchies > Protein families: metabolism > Cytochrome P450
* Enzymes > 1. Oxidoreductases > 1.14  Acting on paired donors, with incorporation or reduction of molecular oxygen > 1.14.15  With reduced iron-sulfur protein as one donor, and incorporation of one atom of oxygen into the other donor > 1.14.15.34  20-oxo-5-O-mycaminosyltylactone 23-monooxygenase
* Polyketide biosynthesis proteins > Polyketide tailoring proteins > Oxygenase
* Cytochrome P450 > Cytochrome P450, bacteria type > CYP105 family

Cross-references:
* COG: COG2124

References:
* Fouces R et al. The tylosin biosynthetic cluster from Streptomyces fradiae: genetic organization of the left region. Microbiology 145 ( Pt 4):855-68 (1999) doi:10.1099/13500872-145-4-855
* Rawlings BJ. Type I polyketide biosynthesis in bacteria (part B). Nat Prod Rep 18:231-81 (2001) doi:10.1039/B100191O
* Bate N and Cundliffe E. The mycinose-biosynthetic genes of Streptomyces fradiae, producer of tylosin. J Ind Microbiol Biotechnol 23:118-122 (1999) doi:10.1038/sj.jim.2900707
